NUPR1 (nuclear protein 1, transcriptional regulator)
Homo sapiens, CollecTRI2

Regulator class: transcription cofactor
Content: signed links from curated resources and from text mining of abstracts (ExTRI2); counts in brackets are statements of an increase or a decrease

Activated targets (20):
- CYCS (cytochrome c, somatic): ExTRI2; PMID 30674641
- DDIT3 (DNA damage inducible transcript 3): ExTRI2 (2 up, 0 down); PMID 30674641, 33675952
- TRIB3 (tribbles pseudokinase 3): ExTRI2; PMID 30674641
- PCNA (proliferating cell nuclear antigen): ExTRI2; PMID 30015974
- SNAP25 (synaptosome associated protein 25): ExTRI2 (2 up, 0 down); PMID 29130426
- TFEB (transcription factor EB): ExTRI2; PMID 37305393
- LCN2 (lipocalin 2): ExTRI2 (2 up, 0 down); PMID 37477758, 33510144
- FASN (fatty acid synthase): ExTRI2; PMID 36307402
- PDGFA (platelet derived growth factor subunit A): ExTRI2; PMID 31149049
- CDKN2A (cyclin dependent kinase inhibitor 2A): ExTRI2; PMID 36715607
- ATF4 (activating transcription factor 4): ExTRI2, SIGNOR (3 up, 0 down); PMID 19946894
- SOST (sclerostin): ExTRI2 (2 up, 0 down); PMID 31067083
- BCL2L1 (BCL2 like 1): ExTRI2, TRRUST (3 up, 0 down); PMID 18690848, 22858377
- FGF21 (fibroblast growth factor 21): ExTRI2 (2 up, 0 down); PMID 27548521
- NANOG (Nanog homeobox): ExTRI2; PMID 32554259
- VEGFA (vascular endothelial growth factor A): ExTRI2; PMID 37854285
- MMP13 (matrix metallopeptidase 13): ExTRI2 (2 up, 0 down); PMID 24497499
- AKT1 (AKT serine/threonine kinase 1): ExTRI2 (2 up, 2 down); PMID 35790270, 33793788
- TFE3 (transcription factor binding to IGHM enhancer 3): ExTRI2 (2 up, 0 down); PMID 35660538
- HTRA1 (HtrA serine peptidase 1): ExTRI2 (4 up, 0 down); PMID 36715607

Repressed targets (21):
- BAX (BCL2 associated X, apoptosis regulator): ExTRI2; PMID 33299325
- BBC3 (BCL2 binding component 3): ExTRI2; PMID 34314755
- CASP3 (caspase 3): ExTRI2 (1 up, 1 down); PMID 28000106, 33299325
- CASP9 (caspase 9): ExTRI2; PMID 33299325
- CCNA2 (cyclin A2): ExTRI2; PMID 23900510
- CDKN1A (cyclin dependent kinase inhibitor 1A): ExTRI2, TRRUST (4 up, 2 down); PMID 18690848, 22858377, 26062422, 33793788, 34314755
- CYP4F3 (cytochrome P450 family 4 subfamily F member 3): ExTRI2; PMID 36258210
- DCTN6 (dynactin subunit 6): ExTRI2 (0 up, 4 down); PMID 26062422, 32266819
- HSPA1B (heat shock protein family A (Hsp70) member 1B): ExTRI2 (0 up, 3 down); PMID 25638293
- KAT8 (lysine acetyltransferase 8): ExTRI2; PMID 28512251
- MSL1 (MSL complex subunit 1): TRRUST; PMID 19650074
- NES (nestin): ExTRI2; PMID 27089143
- NUP62 (nucleoporin 62): ExTRI2 (0 up, 2 down); PMID 34314755, 37305393
- PMAIP1 (phorbol-12-myristate-13-acetate-induced protein 1): ExTRI2; PMID 34314755
- PTEN (phosphatase and tensin homolog): ExTRI2 (0 up, 2 down); PMID 30015974
- SOX2 (SRY-box transcription factor 2): ExTRI2; PMID 24026351
- TCF19 (transcription factor 19): ExTRI2; PMID 23900510
- TERT (telomerase reverse transcriptase): ExTRI2; PMID 27089143
- TNF (tumor necrosis factor): ExTRI2; PMID 36638254
- TP53 (tumor protein p53): ExTRI2, TRRUST; PMID 22858377, 33299232, 27089143
- TP73 (tumor protein p73): ExTRI2; PMID 34314755

Targets with no sign in the literature, given a positive sign by the database's default rules (19):
- FOXP3 (forkhead box P3): ExTRI2; PMID 34249735
- CTNNB1 (catenin beta 1): ExTRI2; PMID 33385445
- AURKA (aurora kinase A): ExTRI2; PMID 22899799
- DNMT1 (DNA methyltransferase 1): ExTRI2; PMID 26617245
- RELB (RELB proto-oncogene, NF-kB subunit): ExTRI2; PMID 27336713
- PGR (progesterone receptor): ExTRI2; PMID 33542201
- FSHB (follicle stimulating hormone subunit beta): ExTRI2; PMID 18495683
- BECN1 (beclin 1): ExTRI2; PMID 33542201
- EP300 (EP300 lysine acetyltransferase): TRRUST; PMID 22858377
- GRN (granulin precursor): ExTRI2; PMID 26173068, 26350749
- GREB1 (growth regulating estrogen receptor binding 1): ExTRI2; PMID 33542201
- NRP1 (neuropilin 1): ExTRI2; PMID 34249735
- CYP1B1 (cytochrome P450 family 1 subfamily B member 1): ExTRI2; PMID 33542201
- PKP1 (plakophilin 1): ExTRI2; PMID 33385445
- TIA1 (TIA1 cytotoxic granule associated RNA binding protein): ExTRI2; PMID 26565952
- RUNX2 (RUNX family transcription factor 2): ExTRI2; PMID 27336713
- RAB31 (RAB31, member RAS oncogene family): ExTRI2; PMID 33542201
- TGFB1 (transforming growth factor beta 1): ExTRI2; PMID 20658514
- IER3 (immediate early response 3): ExTRI2; PMID 27336713
